Prednisone
Homo sapiens, Comparative Toxicogenomics Database, MeSH D011241

Prednisone results in decreased expression of protein:
- CCL11, CCL13, IL13 (PMID 15523430)
- IL5, TGFB1 (PMID 12722970)
- A2M (PMID 11304663)
- IL4 (PMID 19584951)
- PYGM (PMID 8815173)

Prednisone results in increased expression of protein:
- CDKN1A, CDKN1B, CDKN2A, CDKN2B (PMID 15034294)
- PLAT (PMID 10452346)
- SERPINC1 (PMID 11304663)
- TNF (PMID 19584951)
- VDR (PMID 7662588)

Prednisone results in increased activity of protein:
- ABCC3 (PMID 15979871)
- HIF1A (PMID 19502547)

Prednisone results in decreased expression of protein modified form:
- POMC (PMID 1977371)

Interactions in context:
- ABCB1 protein results in increased secretion of Prednisone (PMID 22464980)
- Elacridar inhibits the reaction [ABCB1 protein results in increased secretion of Prednisone] (PMID 22464980)
- valspodar inhibits the reaction [ABCB1 protein results in increased secretion of Prednisone] (PMID 22464980)
- Prednisone promotes the reaction [ABCC3 protein affects the transport of calcein AM] (PMID 15979871)
- [Prednisone co-treated with Rosiglitazone co-treated with 1-Methyl-3-isobutylxanthine co-treated with INS protein] results in increased expression of and results in increased secretion of ADIPOQ protein (PMID 29782964)
- Prednisone binds to and results in increased activity of AR protein mutant form (PMID 11956172)
- [Prednisone co-treated with Rosiglitazone co-treated with 1-Methyl-3-isobutylxanthine co-treated with INS protein] results in increased expression of FABP4 protein (PMID 29782964)
- GSTM1 gene polymorphism affects the susceptibility to Prednisone (PMID 15713801)
- [zafirlukast co-treated with Prednisone co-treated with Budesonide] inhibits the reaction [Antigens results in increased secretion of IFNG protein] (PMID 16160912)
- Prednisone results in increased expression of [IL12A protein binds to IL12B protein] (PMID 19584951)
- Prednisone results in decreased phosphorylation of and results in decreased activity of RB1 protein (PMID 15034294)
- Prednisone inhibits the reaction [SLC22A2 protein results in increased uptake of 4-(4-dimethylaminostyryl)-1-methylpyridinium] (PMID 21599003)
- TYMS gene polymorphism affects the susceptibility to Prednisone (PMID 15713801)
- VDR gene polymorphism affects the susceptibility to Prednisone (PMID 15713801)

Effects on cell and tissue processes:
- [Prednisone co-treated with Rosiglitazone co-treated with 1-Methyl-3-isobutylxanthine co-treated with INS protein] results in increased positive regulation of fat cell differentiation, in Subcutaneous Fat, Stem Cells, Cells, Cultured (PMID 29782964)
- 4'-cyanobiphenyl-4-sulfonic acid (6-aminopyridin-2-yl)amide inhibits the reaction [[Prednisone co-treated with Rosiglitazone co-treated with 1-Methyl-3-isobutylxanthine co-treated with INS protein] results in increased positive regulation of lipid storage], in Subcutaneous Fat, Stem Cells, Cells, Cultured (PMID 29782964)
- Mifepristone inhibits the reaction [[Prednisone co-treated with Rosiglitazone co-treated with 1-Methyl-3-isobutylxanthine co-treated with INS protein] results in increased positive regulation of lipid storage], in Subcutaneous Fat, Stem Cells, Cells, Cultured (PMID 29782964)
- [Prednisone co-treated with Rosiglitazone co-treated with 1-Methyl-3-isobutylxanthine co-treated with INS protein] results in increased positive regulation of lipid storage, in Subcutaneous Fat, Stem Cells, Cells, Cultured (PMID 29782964)
